A KEGG ortholog group

[Diseases]
* Osteogenesis imperfecta (H00506)

[Functional classification]
* KEGG Orthology (KO) > Brite Hierarchies > Protein families: genetic information processing > Transcription factors
* Transcription factors > Eukaryotic type > Zinc finger > Cys2His2 SP/KLF family and related proteins

Name of this ortholog: transcription factor Sp7
KEGG ortholog K09197
Symbol: SP7

[Genes in model organisms]
* Homo sapiens (human): SP7
* Mus musculus (house mouse): Sp7
* Rattus norvegicus (rat): Sp7
* Danio rerio (zebrafish): sp7

[References]
* Suske G et al. Mammalian SP/KLF transcription factors: bring in the family. Genomics 85:551-6 (2005) doi:10.1016/j.ygeno.2005.01.005
* Bouwman P and Philipsen S. Regulation of the activity of Sp1-related transcription factors. Mol Cell Endocrinol 195:27-38 (2002) doi:10.1016/S0303-7207(02)00221-6
* Safe S and Abdelrahim M. Sp transcription factor family and its role in cancer. Eur J Cancer 41:2438-48 (2005) doi:10.1016/j.ejca.2005.08.006
